A mathematical model (Saccharomyces cerevisiae)

- function_224(Keq_r_0886, Vmax_r_0886, intracellular, kmp_s_0009r_0886, kmp_s_0400r_0886, kmp_s_0763_br_0886, kmp_s_1207r_0886, kms_s_0318r_0886, kms_s_0446r_0886, kms_s_0881r_0886, s_0009, s_0318, s_0400, s_0446, s_0763_b, s_0881, s_1207) = Vmax_r_0886 * (1 / kms_s_0318r_0886)^1 * (1 / kms_s_0446r_0886)^1 * (1 / kms_s_0881r_0886)^1 * (s_0318^1 * s_0446^1 * s_0881^1 - s_0009^1 * s_0400^1 * s_0763_b^1 * s_1207^1 / Keq_r_0886) / ((1 + s_0318 / kms_s_0318r_0886) * (1 + s_0446 / kms_s_0446r_0886) * (1 + s_0881 / kms_s_0881r_0886) + (1 + s_0009 / kmp_s_0009r_0886) * (1 + s_0400 / kmp_s_0400r_0886) * (1 + s_0763_b / kmp_s_0763_br_0886) * (1 + s_1207 / kmp_s_1207r_0886) - 1) / intracellular
- function_225(Keq_r_0887, Vmax_r_0887, intracellular, kmp_s_0078r_0887, kms_s_1066r_0887, s_0078, s_1066) = Vmax_r_0887 * (1 / kms_s_1066r_0887)^1 * (s_1066^1 - s_0078^1 / Keq_r_0887) / (1 + s_1066 / kms_s_1066r_0887 + 1 + s_0078 / kmp_s_0078r_0887 - 1) / intracellular
- function_226(Keq_r_0888, Vmax_r_0888, intracellular, kmp_s_0158r_0888, kmp_s_0400r_0888, kmp_s_0763_br_0888, kmp_s_0899r_0888, kmp_s_1207r_0888, kms_s_0446r_0888, kms_s_0907r_0888, kms_s_1052r_0888, kms_s_1434_br_0888, s_0158, s_0400, s_0446, s_0763_b, s_0899, s_0907, s_1052, s_1207, s_1434_b) = Vmax_r_0888 * (1 / kms_s_0446r_0888)^1 * (1 / kms_s_0907r_0888)^1 * (1 / kms_s_1052r_0888)^1 * (1 / kms_s_1434_br_0888)^1 * (s_0446^1 * s_0907^1 * s_1052^1 * s_1434_b^1 - s_0158^1 * s_0400^1 * s_0763_b^1 * s_0899^1 * s_1207^1 / Keq_r_0888) / ((1 + s_0446 / kms_s_0446r_0888) * (1 + s_0907 / kms_s_0907r_0888) * (1 + s_1052 / kms_s_1052r_0888) * (1 + s_1434_b / kms_s_1434_br_0888) + (1 + s_0158 / kmp_s_0158r_0888) * (1 + s_0400 / kmp_s_0400r_0888) * (1 + s_0763_b / kmp_s_0763_br_0888) * (1 + s_0899 / kmp_s_0899r_0888) * (1 + s_1207 / kmp_s_1207r_0888) - 1) / intracellular
- function_227(Keq_r_0889, Vmax_r_0889, intracellular, kmp_s_0309r_0889, kmp_s_0763_br_0889, kmp_s_1052r_0889, kms_s_0122r_0889, kms_s_1048r_0889, s_0122, s_0309, s_0763_b, s_1048, s_1052) = Vmax_r_0889 * (1 / kms_s_0122r_0889)^1 * (1 / kms_s_1048r_0889)^1 * (s_0122^1 * s_1048^1 - s_0309^1 * s_0763_b^1 * s_1052^1 / Keq_r_0889) / ((1 + s_0122 / kms_s_0122r_0889) * (1 + s_1048 / kms_s_1048r_0889) + (1 + s_0309 / kmp_s_0309r_0889) * (1 + s_0763_b / kmp_s_0763_br_0889) * (1 + s_1052 / kmp_s_1052r_0889) - 1) / intracellular
- function_228(Keq_r_0890, Vmax_r_0890, intracellular, kmp_s_0400r_0890, kmp_s_0763_br_0890, kmp_s_1048r_0890, kmp_s_1207r_0890, kms_s_0333r_0890, kms_s_0446r_0890, kms_s_0740r_0890, s_0333, s_0400, s_0446, s_0740, s_0763_b, s_1048, s_1207) = Vmax_r_0890 * (1 / kms_s_0333r_0890)^1 * (1 / kms_s_0446r_0890)^1 * (1 / kms_s_0740r_0890)^1 * (s_0333^1 * s_0446^1 * s_0740^1 - s_0400^1 * s_0763_b^1 * s_1048^1 * s_1207^1 / Keq_r_0890) / ((1 + s_0333 / kms_s_0333r_0890) * (1 + s_0446 / kms_s_0446r_0890) * (1 + s_0740 / kms_s_0740r_0890) + (1 + s_0400 / kmp_s_0400r_0890) * (1 + s_0763_b / kmp_s_0763_br_0890) * (1 + s_1048 / kmp_s_1048r_0890) * (1 + s_1207 / kmp_s_1207r_0890) - 1) / intracellular
- function_229(Keq_r_0891, Vmax_r_0891, intracellular, kmp_s_0331r_0891, kmp_s_0434r_0891, kmp_s_0763_br_0891, kms_s_0427r_0891, kms_s_0446r_0891, s_0331, s_0427, s_0434, s_0446, s_0763_b) = Vmax_r_0891 * (1 / kms_s_0427r_0891)^1 * (1 / kms_s_0446r_0891)^1 * (s_0427^1 * s_0446^1 - s_0331^1 * s_0434^1 * s_0763_b^1 / Keq_r_0891) / ((1 + s_0427 / kms_s_0427r_0891) * (1 + s_0446 / kms_s_0446r_0891) + (1 + s_0331 / kmp_s_0331r_0891) * (1 + s_0434 / kmp_s_0434r_0891) * (1 + s_0763_b / kmp_s_0763_br_0891) - 1) / intracellular
- function_230(Keq_r_0911, Vmax_r_0911, intracellular, kmp_s_0470r_0911, kmp_s_0859r_0911, kmp_s_1434_br_0911, kms_s_0763_br_0911, kms_s_1258r_0911, s_0470, s_0763_b, s_0859, s_1258, s_1434_b) = Vmax_r_0911 * (1 / kms_s_0763_br_0911)^1 * (1 / kms_s_1258r_0911)^1 * (s_0763_b^1 * s_1258^1 - s_0470^1 * s_0859^1 * s_1434_b^1 / Keq_r_0911) / ((1 + s_0763_b / kms_s_0763_br_0911) * (1 + s_1258 / kms_s_1258r_0911) + (1 + s_0470 / kmp_s_0470r_0911) * (1 + s_0859 / kmp_s_0859r_0911) * (1 + s_1434_b / kmp_s_1434_br_0911) - 1) / intracellular
- function_231(Keq_r_0913, Vmax_r_0913, intracellular, kmp_s_0209r_0913, kmp_s_0470r_0913, kmp_s_1096r_0913, kms_s_1091r_0913, kms_s_1258r_0913, s_0209, s_0470, s_1091, s_1096, s_1258) = Vmax_r_0913 * (1 / kms_s_1091r_0913)^1 * (1 / kms_s_1258r_0913)^1 * (s_1091^1 * s_1258^1 - s_0209^1 * s_0470^1 * s_1096^1 / Keq_r_0913) / ((1 + s_1091 / kms_s_1091r_0913) * (1 + s_1258 / kms_s_1258r_0913) + (1 + s_0209 / kmp_s_0209r_0913) * (1 + s_0470 / kmp_s_0470r_0913) * (1 + s_1096 / kmp_s_1096r_0913) - 1) / intracellular
- function_232(Keq_r_0934, Vmax_r_0934, intracellular, kmp_s_0320r_0934, kmp_s_1207r_0934, kms_s_0319r_0934, kms_s_1434_br_0934, s_0319, s_0320, s_1207, s_1434_b) = Vmax_r_0934 * (1 / kms_s_0319r_0934)^1 * (1 / kms_s_1434_br_0934)^1 * (s_0319^1 * s_1434_b^1 - s_0320^1 * s_1207^1 / Keq_r_0934) / ((1 + s_0319 / kms_s_0319r_0934) * (1 + s_1434_b / kms_s_1434_br_0934) + (1 + s_0320 / kmp_s_0320r_0934) * (1 + s_1207 / kmp_s_1207r_0934) - 1) / intracellular
- function_233(Keq_r_0936, Vmax_r_0936, intracellular, kmp_s_0939r_0936, kmp_s_1091r_0936, kms_s_0120r_0936, kms_s_0763_br_0936, kms_s_1096r_0936, s_0120, s_0763_b, s_0939, s_1091, s_1096) = Vmax_r_0936 * (1 / kms_s_0120r_0936)^1 * (1 / kms_s_0763_br_0936)^2 * (1 / kms_s_1096r_0936)^1 * (s_0120^1 * s_0763_b^2 * s_1096^1 - s_0939^1 * s_1091^1 / Keq_r_0936) / ((1 + s_0120 / kms_s_0120r_0936) * (1 + s_0763_b / kms_s_0763_br_0936) * (1 + s_1096 / kms_s_1096r_0936) + (1 + s_0939 / kmp_s_0939r_0936) * (1 + s_1091 / kmp_s_1091r_0936) - 1) / intracellular
- function_234(Keq_r_0937, Vmax_r_0937, intracellular, kmp_s_0400r_0937, kmp_s_0763_br_0937, kmp_s_1156r_0937, kmp_s_1207r_0937, kms_s_0446r_0937, kms_s_0458r_0937, kms_s_1277r_0937, s_0400, s_0446, s_0458, s_0763_b, s_1156, s_1207, s_1277) = Vmax_r_0937 * (1 / kms_s_0446r_0937)^1 * (1 / kms_s_0458r_0937)^1 * (1 / kms_s_1277r_0937)^1 * (s_0446^1 * s_0458^1 * s_1277^1 - s_0400^1 * s_0763_b^1 * s_1156^1 * s_1207^1 / Keq_r_0937) / ((1 + s_0446 / kms_s_0446r_0937) * (1 + s_0458 / kms_s_0458r_0937) * (1 + s_1277 / kms_s_1277r_0937) + (1 + s_0400 / kmp_s_0400r_0937) * (1 + s_0763_b / kmp_s_0763_br_0937) * (1 + s_1156 / kmp_s_1156r_0937) * (1 + s_1207 / kmp_s_1207r_0937) - 1) / intracellular
- function_254(Keq_r_0995, Vmax_r_0995, intracellular, kmp_s_0641r_0995, kmp_s_1434_br_0995, kms_s_0635r_0995, kms_s_0663r_0995, s_0635, s_0641, s_0663, s_1434_b) = Vmax_r_0995 * (1 / kms_s_0635r_0995)^1 * (1 / kms_s_0663r_0995)^1 * (s_0635^1 * s_0663^1 - s_0641^1 * s_1434_b^1 / Keq_r_0995) / ((1 + s_0635 / kms_s_0635r_0995) * (1 + s_0663 / kms_s_0663r_0995) + (1 + s_0641 / kmp_s_0641r_0995) * (1 + s_1434_b / kmp_s_1434_br_0995) - 1) / intracellular
- function_255(Keq_r_1003, Vmax_r_1003, intracellular, kmp_s_0400r_1003, kmp_s_1207r_1003, kmp_s_1342r_1003, kms_s_0446r_1003, kms_s_0514r_1003, kms_s_1338r_1003, s_0400, s_0446, s_0514, s_1207, s_1338, s_1342) = Vmax_r_1003 * (1 / kms_s_0446r_1003)^1 * (1 / kms_s_0514r_1003)^1 * (1 / kms_s_1338r_1003)^1 * (s_0446^1 * s_0514^1 * s_1338^1 - s_0400^1 * s_1207^1 * s_1342^1 / Keq_r_1003) / ((1 + s_0446 / kms_s_0446r_1003) * (1 + s_0514 / kms_s_0514r_1003) * (1 + s_1338 / kms_s_1338r_1003) + (1 + s_0400 / kmp_s_0400r_1003) * (1 + s_1207 / kmp_s_1207r_1003) * (1 + s_1342 / kmp_s_1342r_1003) - 1) / intracellular
- function_256(Keq_r_1007, Vmax_r_1007, intracellular, kmp_s_0304r_1007, kmp_s_1207r_1007, kms_s_0400r_1007, kms_s_0763_br_1007, kms_s_1347r_1007, s_0304, s_0400, s_0763_b, s_1207, s_1347) = Vmax_r_1007 * (1 / kms_s_0400r_1007)^1 * (1 / kms_s_0763_br_1007)^1 * (1 / kms_s_1347r_1007)^1 * (s_0400^1 * s_0763_b^1 * s_1347^1 - s_0304^1 * s_1207^1 / Keq_r_1007) / ((1 + s_0400 / kms_s_0400r_1007) * (1 + s_0763_b / kms_s_0763_br_1007) * (1 + s_1347 / kms_s_1347r_1007) + (1 + s_0304 / kmp_s_0304r_1007) * (1 + s_1207 / kmp_s_1207r_1007) - 1) / intracellular
- function_257(Keq_r_1008, Vmax_r_1008, intracellular, kmp_s_0805r_1008, kmp_s_1091r_1008, kmp_s_1434_br_1008, kms_s_0763_br_1008, kms_s_1096r_1008, kms_s_1349r_1008, s_0763_b, s_0805, s_1091, s_1096, s_1349, s_1434_b) = Vmax_r_1008 * (1 / kms_s_0763_br_1008)^5 * (1 / kms_s_1096r_1008)^3 * (1 / kms_s_1349r_1008)^1 * (s_0763_b^5 * s_1096^3 * s_1349^1 - s_0805^1 * s_1091^3 * s_1434_b^3 / Keq_r_1008) / ((1 + s_0763_b / kms_s_0763_br_1008) * (1 + s_1096 / kms_s_1096r_1008) * (1 + s_1349 / kms_s_1349r_1008) + (1 + s_0805 / kmp_s_0805r_1008) * (1 + s_1091 / kmp_s_1091r_1008) * (1 + s_1434_b / kmp_s_1434_br_1008) - 1) / intracellular
- function_258(Keq_r_1024, Vmax_r_1024, intracellular, kmp_s_1091r_1024, kmp_s_1521r_1024, kms_s_0763_br_1024, kms_s_1096r_1024, kms_s_1517r_1024, s_0763_b, s_1091, s_1096, s_1517, s_1521) = Vmax_r_1024 * (1 / kms_s_0763_br_1024)^1 * (1 / kms_s_1096r_1024)^1 * (1 / kms_s_1517r_1024)^1 * (s_0763_b^1 * s_1096^1 * s_1517^1 - s_1091^1 * s_1521^1 / Keq_r_1024) / ((1 + s_0763_b / kms_s_0763_br_1024) * (1 + s_1096 / kms_s_1096r_1024) * (1 + s_1517 / kms_s_1517r_1024) + (1 + s_1091 / kmp_s_1091r_1024) * (1 + s_1521 / kmp_s_1521r_1024) - 1) / intracellular
- function_259(Keq_r_1026, Vmax_r_1026, intracellular, kmp_s_0366r_1026, kmp_s_0740r_1026, kms_s_0949r_1026, s_0366, s_0740, s_0949) = Vmax_r_1026 * (1 / kms_s_0949r_1026)^1 * (s_0949^1 - s_0366^1 * s_0740^1 / Keq_r_1026) / (1 + s_0949 / kms_s_0949r_1026 + (1 + s_0366 / kmp_s_0366r_1026) * (1 + s_0740 / kmp_s_0740r_1026) - 1) / intracellular
- function_260(Keq_r_1027, Vmax_r_1027, intracellular, kmp_s_0949r_1027, kmp_s_1207r_1027, kms_s_1122r_1027, kms_s_1434_br_1027, s_0949, s_1122, s_1207, s_1434_b) = Vmax_r_1027 * (1 / kms_s_1122r_1027)^1 * (1 / kms_s_1434_br_1027)^1 * (s_1122^1 * s_1434_b^1 - s_0949^1 * s_1207^1 / Keq_r_1027) / ((1 + s_1122 / kms_s_1122r_1027) * (1 + s_1434_b / kms_s_1434_br_1027) + (1 + s_0949 / kmp_s_0949r_1027) * (1 + s_1207 / kmp_s_1207r_1027) - 1) / intracellular
- function_261(Keq_r_1032, Vmax_r_1032, intracellular, kmp_s_0601r_1032, kmp_s_0619r_1032, kms_s_0307r_1032, kms_s_0624r_1032, s_0307, s_0601, s_0619, s_0624) = Vmax_r_1032 * (1 / kms_s_0307r_1032)^1 * (1 / kms_s_0624r_1032)^1 * (s_0307^1 * s_0624^1 - s_0601^1 * s_0619^1 / Keq_r_1032) / ((1 + s_0307 / kms_s_0307r_1032) * (1 + s_0624 / kms_s_0624r_1032) + (1 + s_0601 / kmp_s_0601r_1032) * (1 + s_0619 / kmp_s_0619r_1032) - 1) / intracellular
- function_262(Keq_r_1035, Vmax_r_1035, intracellular, kmp_s_0731r_1035, kmp_s_1304r_1035, kms_s_0533r_1035, kms_s_0539r_1035, s_0533, s_0539, s_0731, s_1304) = Vmax_r_1035 * (1 / kms_s_0533r_1035)^1 * (1 / kms_s_0539r_1035)^1 * (s_0533^1 * s_0539^1 - s_0731^1 * s_1304^1 / Keq_r_1035) / ((1 + s_0533 / kms_s_0533r_1035) * (1 + s_0539 / kms_s_0539r_1035) + (1 + s_0731 / kmp_s_0731r_1035) * (1 + s_1304 / kmp_s_1304r_1035) - 1) / intracellular
- function_263(Keq_r_1036, Vmax_r_1036, intracellular, kmp_s_0427r_1036, kmp_s_0561r_1036, kms_s_0731r_1036, kms_s_1304r_1036, s_0427, s_0561, s_0731, s_1304) = Vmax_r_1036 * (1 / kms_s_0731r_1036)^1 * (1 / kms_s_1304r_1036)^1 * (s_0731^1 * s_1304^1 - s_0427^1 * s_0561^1 / Keq_r_1036) / ((1 + s_0731 / kms_s_0731r_1036) * (1 + s_1304 / kms_s_1304r_1036) + (1 + s_0427 / kmp_s_0427r_1036) * (1 + s_0561 / kmp_s_0561r_1036) - 1) / intracellular
- function_264(Keq_r_1037, Vmax_r_1037, intracellular, kmp_s_0533r_1037, kmp_s_0561r_1037, kms_s_0539r_1037, kms_s_0731r_1037, s_0533, s_0539, s_0561, s_0731) = Vmax_r_1037 * (1 / kms_s_0539r_1037)^1 * (1 / kms_s_0731r_1037)^1 * (s_0539^1 * s_0731^1 - s_0533^1 * s_0561^1 / Keq_r_1037) / ((1 + s_0539 / kms_s_0539r_1037) * (1 + s_0731 / kms_s_0731r_1037) + (1 + s_0533 / kmp_s_0533r_1037) * (1 + s_0561 / kmp_s_0561r_1037) - 1) / intracellular
- function_265(Keq_r_1038, Vmax_r_1038, intracellular, kmp_s_0416r_1038, kmp_s_1207r_1038, kms_s_0419r_1038, kms_s_1434_br_1038, s_0416, s_0419, s_1207, s_1434_b) = Vmax_r_1038 * (1 / kms_s_0419r_1038)^1 * (1 / kms_s_1434_br_1038)^1 * (s_0419^1 * s_1434_b^1 - s_0416^1 * s_1207^1 / Keq_r_1038) / ((1 + s_0419 / kms_s_0419r_1038) * (1 + s_1434_b / kms_s_1434_br_1038) + (1 + s_0416 / kmp_s_0416r_1038) * (1 + s_1207 / kmp_s_1207r_1038) - 1) / intracellular
- function_270(Keq_r_1059, Vmax_r_1059, intracellular, kmp_s_0400r_1059, kmp_s_1411r_1059, kms_s_0446r_1059, kms_s_1417r_1059, s_0400, s_0446, s_1411, s_1417) = Vmax_r_1059 * (1 / kms_s_0446r_1059)^1 * (1 / kms_s_1417r_1059)^1 * (s_0446^1 * s_1417^1 - s_0400^1 * s_1411^1 / Keq_r_1059) / ((1 + s_0446 / kms_s_0446r_1059) * (1 + s_1417 / kms_s_1417r_1059) + (1 + s_0400 / kmp_s_0400r_1059) * (1 + s_1411 / kmp_s_1411r_1059) - 1) / intracellular
- function_271(Keq_r_1066, Vmax_r_1066, intracellular, kmp_s_0446r_1066, kmp_s_0624r_1066, kms_s_0400r_1066, kms_s_0622r_1066, s_0400, s_0446, s_0622, s_0624) = Vmax_r_1066 * (1 / kms_s_0400r_1066)^1 * (1 / kms_s_0622r_1066)^1 * (s_0400^1 * s_0622^1 - s_0446^1 * s_0624^1 / Keq_r_1066) / ((1 + s_0400 / kms_s_0400r_1066) * (1 + s_0622 / kms_s_0622r_1066) + (1 + s_0446 / kmp_s_0446r_1066) * (1 + s_0624 / kmp_s_0624r_1066) - 1) / intracellular
- function_272(Keq_r_1072, Vmax_r_1072, intracellular, kmp_s_0605r_1072, kmp_s_1415r_1072, kms_s_0549r_1072, kms_s_0763_br_1072, kms_s_1430r_1072, s_0549, s_0605, s_0763_b, s_1415, s_1430) = Vmax_r_1072 * (1 / kms_s_0549r_1072)^1 * (1 / kms_s_0763_br_1072)^1 * (1 / kms_s_1430r_1072)^1 * (s_0549^1 * s_0763_b^1 * s_1430^1 - s_0605^1 * s_1415^1 / Keq_r_1072) / ((1 + s_0549 / kms_s_0549r_1072) * (1 + s_0763_b / kms_s_0763_br_1072) * (1 + s_1430 / kms_s_1430r_1072) + (1 + s_0605 / kmp_s_0605r_1072) * (1 + s_1415 / kmp_s_1415r_1072) - 1) / intracellular
- function_273(Keq_r_1073, Vmax_r_1073, intracellular, kmp_s_0185r_1073, kmp_s_0960r_1073, kms_s_0238r_1073, kms_s_0899r_1073, s_0185, s_0238, s_0899, s_0960) = Vmax_r_1073 * (1 / kms_s_0238r_1073)^1 * (1 / kms_s_0899r_1073)^1 * (s_0238^1 * s_0899^1 - s_0185^1 * s_0960^1 / Keq_r_1073) / ((1 + s_0238 / kms_s_0238r_1073) * (1 + s_0899 / kms_s_0899r_1073) + (1 + s_0185 / kmp_s_0185r_1073) * (1 + s_0960 / kmp_s_0960r_1073) - 1) / intracellular
- function_274(Keq_r_1157, Vmax_r_1157, kmp_s_0430r_1157, kms_s_0431_br_1157, s_0430, s_0431_b) = Vmax_r_1157 * (1 / kms_s_0431_br_1157)^1 * (s_0431_b^1 - s_0430^1 / Keq_r_1157) / (1 + s_0431_b / kms_s_0431_br_1157 + 1 + s_0430 / kmp_s_0430r_1157 - 1)
- function_275(Keq_r_1194, Vmax_r_1194, kmp_s_0472_br_1194, kms_s_0470r_1194, s_0470, s_0472_b) = Vmax_r_1194 * (1 / kms_s_0470r_1194)^1 * (s_0470^1 - s_0472_b^1 / Keq_r_1194) / (1 + s_0470 / kms_s_0470r_1194 + 1 + s_0472_b / kmp_s_0472_br_1194 - 1)
- function_276(Keq_r_1247, Vmax_r_1247, kmp_s_0651_br_1247, kms_s_0650r_1247, s_0650, s_0651_b) = Vmax_r_1247 * (1 / kms_s_0650r_1247)^1 * (s_0650^1 - s_0651_b^1 / Keq_r_1247) / (1 + s_0650 / kms_s_0650r_1247 + 1 + s_0651_b / kmp_s_0651_br_1247 - 1)
- function_277(Keq_r_1293, Vmax_r_1293, kmp_s_0545r_1293, kms_s_0547_br_1293, s_0545, s_0547_b) = Vmax_r_1293 * (1 / kms_s_0547_br_1293)^1 * (s_0547_b^1 - s_0545^1 / Keq_r_1293) / (1 + s_0547_b / kms_s_0547_br_1293 + 1 + s_0545 / kmp_s_0545r_1293 - 1)
- function_278(Keq_r_1435, Vmax_r_1435, kmp_s_1160r_1435, kms_s_1162_br_1435, s_1160, s_1162_b) = Vmax_r_1435 * (1 / kms_s_1162_br_1435)^1 * (s_1162_b^1 - s_1160^1 / Keq_r_1435) / (1 + s_1162_b / kms_s_1162_br_1435 + 1 + s_1160 / kmp_s_1160r_1435 - 1)
- function_279(Keq_r_1461, Vmax_r_1461, kmp_s_0763_br_1461, kmp_s_1207r_1461, kms_s_0766_br_1461, kms_s_1209_br_1461, s_0763_b, s_0766_b, s_1207, s_1209_b) = Vmax_r_1461 * (1 / kms_s_0766_br_1461)^1 * (1 / kms_s_1209_br_1461)^1 * (s_0766_b^1 * s_1209_b^1 - s_0763_b^1 * s_1207^1 / Keq_r_1461) / ((1 + s_0766_b / kms_s_0766_br_1461) * (1 + s_1209_b / kms_s_1209_br_1461) + (1 + s_0763_b / kmp_s_0763_br_1461) * (1 + s_1207 / kmp_s_1207r_1461) - 1)
- function_280(Keq_r_1503, Vmax_r_1503, kmp_s_0766_br_1503, kmp_s_1339_br_1503, kms_s_0763_br_1503, kms_s_1338r_1503, s_0763_b, s_0766_b, s_1338, s_1339_b) = Vmax_r_1503 * (1 / kms_s_0763_br_1503)^1 * (1 / kms_s_1338r_1503)^1 * (s_0763_b^1 * s_1338^1 - s_0766_b^1 * s_1339_b^1 / Keq_r_1503) / ((1 + s_0763_b / kms_s_0763_br_1503) * (1 + s_1338 / kms_s_1338r_1503) + (1 + s_0766_b / kmp_s_0766_br_1503) * (1 + s_1339_b / kmp_s_1339_br_1503) - 1)
- function_281(Keq_r_1507, Vmax_r_1507, kmp_s_1347r_1507, kms_s_1348_br_1507, s_1347, s_1348_b) = Vmax_r_1507 * (1 / kms_s_1348_br_1507)^1 * (s_1348_b^1 - s_1347^1 / Keq_r_1507) / (1 + s_1348_b / kms_s_1348_br_1507 + 1 + s_1347 / kmp_s_1347r_1507 - 1)
- function_282(Keq_r_1672, Vmax_r_1672, intracellular, kmp_s_0386r_1672, kms_s_1342r_1672, s_0386, s_1342) = Vmax_r_1672 * (1 / kms_s_1342r_1672)^1 * (s_1342^1 - s_0386^1 / Keq_r_1672) / (1 + s_1342 / kms_s_1342r_1672 + 1 + s_0386 / kmp_s_0386r_1672 - 1) / intracellular
- function_283(V_o, a_s_0001r_1812, a_s_0416r_1812, a_s_0434r_1812, a_s_0446r_1812, a_s_0511r_1812, a_s_0564r_1812, a_s_0569r_1812, a_s_0593r_1812, a_s_0619r_1812, a_s_0740r_1812, a_s_0743r_1812, a_s_0752r_1812, a_s_0863r_1812, a_s_0873r_1812, a_s_0877r_1812, a_s_0881r_1812, a_s_0889r_1812, a_s_0899r_1812, a_s_0907r_1812, a_s_0911r_1812, a_s_0920r_1812, a_s_0925r_1812, a_s_0929r_1812, a_s_0933r_1812, a_s_0936r_1812, a_s_0939r_1812, a_s_0943r_1812, a_s_0949r_1812, a_s_0952r_1812, a_s_0955r_1812, a_s_0960r_1812, a_s_1000r_1812, a_s_1011r_1812, a_s_1283r_1812, a_s_1347r_1812, a_s_1417r_1812, intracellular, s_0001, s_0001_or_1812, s_0416, s_0416_or_1812, s_0434, s_0434_or_1812, s_0446, s_0446_or_1812, s_0511, s_0511_or_1812, s_0564, s_0564_or_1812, s_0569, s_0569_or_1812, s_0593, s_0593_or_1812, s_0619, s_0619_or_1812, s_0740, s_0740_or_1812, s_0743, s_0743_or_1812, s_0752, s_0752_or_1812, s_0863, s_0863_or_1812, s_0873, s_0873_or_1812, s_0877, s_0877_or_1812, s_0881, s_0881_or_1812, s_0889, s_0889_or_1812, s_0899, s_0899_or_1812, s_0907, s_0907_or_1812, s_0911, s_0911_or_1812, s_0920, s_0920_or_1812, s_0925, s_0925_or_1812, s_0929, s_0929_or_1812, s_0933, s_0933_or_1812, s_0936, s_0936_or_1812, s_0939, s_0939_or_1812, s_0943, s_0943_or_1812, s_0949, s_0949_or_1812, s_0952, s_0952_or_1812, s_0955, s_0955_or_1812, s_0960, s_0960_or_1812, s_1000, s_1000_or_1812, s_1011, s_1011_or_1812, s_1283, s_1283_or_1812, s_1347, s_1347_or_1812, s_1417, s_1417_or_1812, zero_flux) = MAX(V_o * (1 + a_s_0001r_1812 * ln(s_0001 / s_0001_or_1812) + a_s_0416r_1812 * ln(s_0416 / s_0416_or_1812) + a_s_0434r_1812 * ln(s_0434 / s_0434_or_1812) + a_s_0446r_1812 * ln(s_0446 / s_0446_or_1812) + a_s_0511r_1812 * ln(s_0511 / s_0511_or_1812) + a_s_0564r_1812 * ln(s_0564 / s_0564_or_1812) + a_s_0569r_1812 * ln(s_0569 / s_0569_or_1812) + a_s_0593r_1812 * ln(s_0593 / s_0593_or_1812) + a_s_0619r_1812 * ln(s_0619 / s_0619_or_1812) + a_s_0740r_1812 * ln(s_0740 / s_0740_or_1812) + a_s_0743r_1812 * ln(s_0743 / s_0743_or_1812) + a_s_0752r_1812 * ln(s_0752 / s_0752_or_1812) + a_s_0863r_1812 * ln(s_0863 / s_0863_or_1812) + a_s_0873r_1812 * ln(s_0873 / s_0873_or_1812) + a_s_0877r_1812 * ln(s_0877 / s_0877_or_1812) + a_s_0881r_1812 * ln(s_0881 / s_0881_or_1812) + a_s_0889r_1812 * ln(s_0889 / s_0889_or_1812) + a_s_0899r_1812 * ln(s_0899 / s_0899_or_1812) + a_s_0907r_1812 * ln(s_0907 / s_0907_or_1812) + a_s_0911r_1812 * ln(s_0911 / s_0911_or_1812) + a_s_0920r_1812 * ln(s_0920 / s_0920_or_1812) + a_s_0925r_1812 * ln(s_0925 / s_0925_or_1812) + a_s_0929r_1812 * ln(s_0929 / s_0929_or_1812) + a_s_0933r_1812 * ln(s_0933 / s_0933_or_1812) + a_s_0936r_1812 * ln(s_0936 / s_0936_or_1812) + a_s_0939r_1812 * ln(s_0939 / s_0939_or_1812) + a_s_0943r_1812 * ln(s_0943 / s_0943_or_1812) + a_s_0949r_1812 * ln(s_0949 / s_0949_or_1812) + a_s_0952r_1812 * ln(s_0952 / s_0952_or_1812) + a_s_0955r_1812 * ln(s_0955 / s_0955_or_1812) + a_s_0960r_1812 * ln(s_0960 / s_0960_or_1812) + a_s_1000r_1812 * ln(s_1000 / s_1000_or_1812) + a_s_1011r_1812 * ln(s_1011 / s_1011_or_1812) + a_s_1347r_1812 * ln(s_1347 / s_1347_or_1812) + a_s_1417r_1812 * ln(s_1417 / s_1417_or_1812) + a_s_1283r_1812 * ln(s_1283 / s_1283_or_1812)), zero_flux) / intracellular
- function_284(V_o, a_s_0463r_1814, s_0463, s_0463_or_1814, zero_flux) = MAX(V_o * (1 + a_s_0463r_1814 * ln(s_0463 / s_0463_or_1814)), zero_flux)
- function_285(V_o, a_s_0090r_1816, a_s_0124r_1816, a_s_0627r_1816, a_s_0632r_1816, a_s_0635r_1816, a_s_0641r_1816, a_s_0663r_1816, a_s_0669r_1816, a_s_0824r_1816, a_s_0963r_1816, a_s_1219r_1816, a_s_1228r_1816, a_s_1233r_1816, a_s_1399r_1816, a_s_1447r_1816, intracellular, s_0090, s_0090_or_1816, s_0124, s_0124_or_1816, s_0627, s_0627_or_1816, s_0632, s_0632_or_1816, s_0635, s_0635_or_1816, s_0641, s_0641_or_1816, s_0663, s_0663_or_1816, s_0669, s_0669_or_1816, s_0824, s_0824_or_1816, s_0963, s_0963_or_1816, s_1219, s_1219_or_1816, s_1228, s_1228_or_1816, s_1233, s_1233_or_1816, s_1399, s_1399_or_1816, s_1447, s_1447_or_1816, zero_flux) = MAX(V_o * (1 + a_s_0090r_1816 * ln(s_0090 / s_0090_or_1816) + a_s_0124r_1816 * ln(s_0124 / s_0124_or_1816) + a_s_0627r_1816 * ln(s_0627 / s_0627_or_1816) + a_s_0632r_1816 * ln(s_0632 / s_0632_or_1816) + a_s_0635r_1816 * ln(s_0635 / s_0635_or_1816) + a_s_0641r_1816 * ln(s_0641 / s_0641_or_1816) + a_s_0663r_1816 * ln(s_0663 / s_0663_or_1816) + a_s_0669r_1816 * ln(s_0669 / s_0669_or_1816) + a_s_0824r_1816 * ln(s_0824 / s_0824_or_1816) + a_s_0963r_1816 * ln(s_0963 / s_0963_or_1816) + a_s_1219r_1816 * ln(s_1219 / s_1219_or_1816) + a_s_1228r_1816 * ln(s_1228 / s_1228_or_1816) + a_s_1233r_1816 * ln(s_1233 / s_1233_or_1816) + a_s_1399r_1816 * ln(s_1399 / s_1399_or_1816) + a_s_1447r_1816 * ln(s_1447 / s_1447_or_1816)), zero_flux) / intracellular
- function_253(Keq_r_0993, Vmax_r_0993, intracellular, kmp_s_0605r_0993, kmp_s_1091r_0993, kmp_s_1327r_0993, kms_s_0195r_0993, kms_s_0763_br_0993, kms_s_1096r_0993, s_0195, s_0605, s_0763_b, s_1091, s_1096, s_1327) = Vmax_r_0993 * (1 / kms_s_0195r_0993)^2 * (1 / kms_s_0763_br_0993)^1 * (1 / kms_s_1096r_0993)^1 * (s_0195^2 * s_0763_b^1 * s_1096^1 - s_0605^2 * s_1091^1 * s_1327^1 / Keq_r_0993) / ((1 + s_0195 / kms_s_0195r_0993) * (1 + s_0763_b / kms_s_0763_br_0993) * (1 + s_1096 / kms_s_1096r_0993) + (1 + s_0605 / kmp_s_0605r_0993) * (1 + s_1091 / kmp_s_1091r_0993) * (1 + s_1327 / kmp_s_1327r_0993) - 1) / intracellular
- function_266(Keq_r_1040, Vmax_r_1040, intracellular, kmp_s_0596r_1040, kmp_s_0663r_1040, kms_s_1399r_1040, kms_s_1434_br_1040, s_0596, s_0663, s_1399, s_1434_b) = Vmax_r_1040 * (1 / kms_s_1399r_1040)^1 * (1 / kms_s_1434_br_1040)^1 * (s_1399^1 * s_1434_b^1 - s_0596^1 * s_0663^1 / Keq_r_1040) / ((1 + s_1399 / kms_s_1399r_1040) * (1 + s_1434_b / kms_s_1434_br_1040) + (1 + s_0596 / kmp_s_0596r_1040) * (1 + s_0663 / kmp_s_0663r_1040) - 1) / intracellular
- function_267(Keq_r_1041, Vmax_r_1041, intracellular, kmp_s_0731r_1041, kms_s_0735r_1041, s_0731, s_0735) = Vmax_r_1041 * (1 / kms_s_0735r_1041)^1 * (s_0735^1 - s_0731^1 / Keq_r_1041) / (1 + s_0735 / kms_s_0735r_1041 + 1 + s_0731 / kmp_s_0731r_1041 - 1) / intracellular
- function_268(Keq_r_1042, Vmax_r_1042, intracellular, kmp_s_0731r_1042, kmp_s_0952r_1042, kmp_s_1434_br_1042, kms_s_0088r_1042, kms_s_0943r_1042, s_0088, s_0731, s_0943, s_0952, s_1434_b) = Vmax_r_1042 * (1 / kms_s_0088r_1042)^1 * (1 / kms_s_0943r_1042)^1 * (s_0088^1 * s_0943^1 - s_0731^1 * s_0952^1 * s_1434_b^1 / Keq_r_1042) / ((1 + s_0088 / kms_s_0088r_1042) * (1 + s_0943 / kms_s_0943r_1042) + (1 + s_0731 / kmp_s_0731r_1042) * (1 + s_0952 / kmp_s_0952r_1042) * (1 + s_1434_b / kmp_s_1434_br_1042) - 1) / intracellular
- function_269(Keq_r_1050, Vmax_r_1050, intracellular, kmp_s_0185r_1050, kmp_s_0955r_1050, kms_s_0209r_1050, kms_s_0899r_1050, s_0185, s_0209, s_0899, s_0955) = Vmax_r_1050 * (1 / kms_s_0209r_1050)^1 * (1 / kms_s_0899r_1050)^1 * (s_0209^1 * s_0899^1 - s_0185^1 * s_0955^1 / Keq_r_1050) / ((1 + s_0209 / kms_s_0209r_1050) * (1 + s_0899 / kms_s_0899r_1050) + (1 + s_0185 / kmp_s_0185r_1050) * (1 + s_0955 / kmp_s_0955r_1050) - 1) / intracellular

Events
- event_1: when time > 1000, set s_0547_b = 7.77

This is Stanford2013 - Kinetic model of yeast metabolic network (standard) (BioModels BIOMD0000000496).

Organism: Saccharomyces cerevisiae
Publication: PMID 24324546
Annotated as: GO:0008152, GO:1901576

Stanford2013 - Kinetic model of yeast metabolic network (standard)
Large-scale model construction based on a logical layering of data such as reaction fluxes, metabolite concentrations, and kinetic constants.
This model is described in the article:
Systematic construction of kinetic models from genome-scale metabolic networks.
Stanford NJ, Lubitz T, Smallbone K, Klipp E, Mendes P, Liebermeister W.
PLoS ONE 2013; 8(11): e79195
Abstract:
The quantitative effects of environmental and genetic perturbations on metabolism can be studied in silico using kinetic models. We present a strategy for large-scale model construction based on a logical layering of data such as reaction fluxes, metabolite concentrations, and kinetic constants. The resulting models contain realistic standard rate laws and plausible parameters, adhere to the laws of thermodynamics, and reproduce a predefined steady state. These features have not been simultaneously achieved by previous workflows. We demonstrate the advantages and limitations of the workflow by translating the yeast consensus metabolic network into a kinetic model. Despite crudely selected data, the model shows realistic control behaviour, a stable dynamic, and realistic response to perturbations in extracellular glucose concentrations. The paper concludes by outlining how new data can continuously be fed into the workflow and how iterative model building can assist in directing experiments.
[corrections made to the model compared to the paper, optional] (part 16 of 16)